# SGTB
Organism: Homo sapiens
Identifier: Q96EQ0
Protein name: Small glutamine-rich tetratricopeptide repeat-containing protein beta

Regulation collected from pathway and interaction resources:
1. FOXP3 (Forkhead box protein P3) regulates transcription of SGTB [HTRIdb; PMID 20554955]
2. Binding partners, no direction known: EFEMP2 [HPRD, HuRI, IntAct, SPIKE; PMID 16189514, 25416956, 29892012, 32296183, 16713569]; HSPA13 [HINT, HuRI, IntAct; PMID 35914814, 32296183]; IL6ST [HuRI, IntAct; PMID 29892012, 32296183]; PPIB [HuRI, IntAct, SPIKE; PMID 21516116, 32296183, 16713569]; RAI2 [HPRD, IntAct, SPIKE; PMID 16189514, 25416956, 29892012, 16713569]; SERPINE1 [HuRI, IntAct; PMID 25416956, 32296183]; SERPINI2 [HuRI, IntAct; PMID 21516116, 32296183]; SGTA [HuRI, IntAct; PMID 32296183]; TXNDC12 [HuRI, IntAct; PMID 25416956, 32296183]; UBL4A [HINT, HuRI, IntAct; PMID 26496610, 32296183]

Intercellular roles and location: intracellular